Dihydrocarvone
KEGG compound C18018
Also called: p-Menth-8-en-2-one; 2-Methyl-5-(1-methylethenyl)cyclohexanone; Menth-8-en-2-one

Properties
* Formula: C10H16O
* Exact mass: 152.1201
* Mol weight: 152.23

Reactions
* 1,6-Dihydrocarveol + NAD+ <=> Dihydrocarvone + NADH + H+ (R08918, EC 1.1.1.296)

Classification
* Lipids > PR  Prenol lipids > PR01 Isoprenoids > PR0102 C10 isoprenoids (monoterpenes) > PR010209 Menthane monoterpenoids

Comment
* Generic compound in reaction hierarchy
* Four stereoisomers
* (1R,4R)
* (1R,4S)
* (1S,4R)
* (1S,4S)

Cross-references
* CAS: 7764-50-3
* PubChem: 96024238
* ChEBI: 23733
* NIKKAJI: J150.037F J87.284I
